A drug

Properties:
  Formula: (C28H28F2N6O3)2. H2SO4. 3H2O
  Exact mass: 1220.4373
  Mol weight: 1221.24

Efficacy:
  Antimigraine, Calcitonin receptor-like receptor antagonist

Targets:
  CALCRL

Pathways of the targets:
  Neuroactive ligand-receptor interaction (hsa04080)

Metabolism:
  Enzyme: CYP3A4; CYP2C9

Class:
  Metabolizing enzyme substrate
  DG01642  CYP2C9 substrate
  DG01633  CYP3A/CYP3A4 substrate
  DG02913  CYP3A4 substrate

The drug described above: Rimegepant sulfate (USAN)
KEGG drug D10663
Also called: Rimegepant sulfate hydrate (JAN); Nurtec odt (TN); Vydura (TN)

Classification:
  Anatomical Therapeutic Chemical (ATC) classification > N NERVOUS SYSTEM > N02 ANALGESICS > N02C ANTIMIGRAINE PREPARATIONS > N02CD Calcitonin gene-related peptide (CGRP) antagonists > N02CD06 Rimegepant
  USP drug classification > Antimigraine Agents > Calcitonin Gene-Related Peptide (CGRP) Receptor Antagonist > Rimegepant
  Therapeutic category of drugs in Japan > 1  Agents affecting nervous system and sensory organs > 11  Agents affecting central nervous system > 119  Miscellaneous > 1190  Miscellaneous
  Drug groups > Metabolizing enzyme substrate > DG01642  CYP2C9 substrate > DG01845  Rimegepant
  Drug groups > Metabolizing enzyme substrate > DG01633  CYP3A/CYP3A4 substrate > DG02913  CYP3A4 substrate > DG01845  Rimegepant
  Target-based classification of drugs > G Protein-coupled receptors > Secretin receptor family > Calcitonin > CALCRL
  New drug approvals in the USA [br08319.html] > New molecular entities and new therapeutic biological products
  New drug approvals in Europe [br08329.html] > European public assessment reports (EPAR) authorised medicine
  New drug approvals in Japan [br08318.html] > Drugs with new active ingredients
  New drug approvals in the USA, Europe and Japan [br08328.html] > Approval dates by FDA, EMA and PMDA
  Drug metabolizing enzymes and transporters [br08309.html] > Drug metabolizing enzymes

Comment:
  Treatment of migraine
  Therapeutic category: 1190
  ATC code: N02CD06
  Chemical structure group: DG01845
  Product (DG01845): D10663<JP/US>

Cross-references:
  CAS: 1374024-48-2
  PubChem: 254741624
